Signaling pathways mediated by CTHRC1 involved in the progression and metastasis of tumor
The Role of CTHRC1 in Regulation of Multiple Signaling and Tumor Progression and Metastasis. Dan Mei, et al. Mediators Inflamm. 2020;2020:9578701. PMC7441421, F2

Signaling pathways mediated by CTHRC1 involved in the progression and metastasis of tumor. (1) TGF-β signaling pathway is quite complex, especially in terms of its effects, which are often contradictory depending on location and time. There exists a critical negative feedback regulatory loop between TGF-β-smad2/3 signaling pathway and CTHRC1. (2) WNT signaling includes WNT/β-catenin canonical pathway and β-catenin-independent noncanonical pathway. In the canonical WNT signaling, Fzd receptor and LRP5/LRP6 coreceptor are transduced to β-catenin signaling cascade for the maintenance of stem and progenitor cells. In the noncanonical WNT signaling, Fzd receptor and ROR2/PTK7/RYK coreceptor are transduced to RhoA, JNK signaling cascades for the control of tissue polarity, cell adhesion, or cell movement. The downstream molecules of the WNT/PCP pathway mainly include the small GTPase family, such as Rac1, RhoA, and JNK, which play essential roles in cancer cell migration and invasion. (3) CTHRC1 signal via WAIF1 can activate PKCδ, which is an essential component of the WNT/PCP pathway. Furthermore, PKCδ is responsible for the activation of the CTHRC1-induced ERK signaling pathway. (4) In CTHRC1/integrin β signaling pathway, the upregulation of CTHRC1 is related to the progression and metastasis of several cancers through the activation of several key signaling molecules, including Src, FAK, paxillin, MEK, ERK, and Rac1. FAK promotes cancer cell migration by regulating focal adhesion formation and turnover, which involve activation of Src and paxillin. FRA-1 is activated by CTHRC1 through the MAPK/MEK/ERK signaling, which leads to the upregulation of cyclin D1 and that promotes cell proliferation. FRA-1 also induces snail1-mediated MMP14 expression to facilitate ESCC cell invasion, migration, and metastasis. PI3K/AKT signaling pathway induces EMT change and MMP2/MMP9 expression. (5) HIF-1α and VEGF are activated by CTHRC1 through activating the PI3K/AKT/mTOR signaling pathway, which promotes tumor angiogenesis. CTHRC1 also participates in tumor cell migration and invasion through HIF-1α/CXCR4 signals.

Candidate Homo sapiens genes, from OCR of the figure and alias matching: TGFA, APC, GRB2, SMAD2, SMAD3, RHOA, SMAD4, CTNNB1, MTOR
Candidate Mus musculus genes, from OCR of the figure and alias matching: Tgfa, Apc, Grb2, Smad2, Smad3, ras, Rhoa, Smad4, Ctnnb1, Mtor
